ClmAH, Amidohydrolase (MITE MITE0000073; uniprot UPI000249FC56, genpept CCC55916.1)

Organism: Streptomyces sp. CS40
Cluster: collismycin A (MIBiG BGC0000973)

Reaction 1: hydrolysis. removal of the leucine residue
  CSc1c(O)cc(-c2ccccn2)nc1C(=O)NC(CC(C)C)C(=O)O => CSc1c(O)cc(-c2ccccn2)nc1C(=O)O [intermediate]
  reaction SMARTS: [#6:27]-[#16:16]-[c:11]1[c:10](-[#8:25])[c:9][c:8]([n:7][c:12]1-[#6:13](=[O:14])-[#7:15]-[#6:17](-[#6:18]-[#6:19](-[#6:20])-[#6:21])-[#6:22](-[#8:23])=[O:24])-[c:5]1[c:6][c:1][c:2][c:3][n:4]1>>[#6:27]-[#16:16]-[c:11]1[c:10](-[#8:25])[c:9][c:8]([n:7][c:12]1-[#6:13](-[#8])=[O:14])-[c:5]1[c:6][c:1][c:2][c:3][n:4]1
  evidence: Knock-out studies; doi:10.1016/j.chembiol.2012.01.014

References: doi:10.1016/j.chembiol.2012.01.014